# RRP1
Organism: Homo sapiens
Identifier: P56182
Protein name: Ribosomal RNA processing protein 1 homolog A

Regulation collected from pathway and interaction resources:
MYC (Myc proto-oncogene protein) activates RRP1 [SPIKE; PMID 17093053]
HIF1A (Hypoxia-inducible factor 1-alpha) regulates transcription of RRP1 [HTRIdb; PMID 19828020]

Intercellular roles and location: intracellular